Regulon: CtsR regulon
Species: Lactobacillus sakei subsp. sakei 23K
Database: RegPrecise 3
Biological process: Heat shock response
Effector: Heat shock
Regulator family: CtsR
Regulator locus tag: LSA1780
Regulog: CtsR - Lactobacillaceae
Regulator type: Transcription factor
Regulation mode: repressor
Size: 9 genes in 5 operons
Method: comparative genomics reconstruction; positions are relative to the first gene's start codon

Regulated operons:
Operon clpP
  Site: TACCATTTGACCATAGTTGACCTT at -116 (score 6)
  clpP (LSA0531): ATP-dependent Clp protease proteolytic subunit (EC 3.4.21.92)
Operon clpB
  Site: GAATGTTTGACCTATTTTGACTAT at -89 (score 6.5)
  clpB (LSA1040): ATP-binding subunit of Clp protease and DnaK/DnaJ chaperones
Operon hrcA-grpE-dnaK-dnaJ
  Site: CAATTCTTGACTTTATTTGACGTT at -87 (score 5.3)
  hrcA (LSA1238): Heat shock response transcriptional regulator HrcA, HrcA family
  grpE (LSA1237): Heat shock protein GrpE
  dnaK (LSA1236): Chaperone protein DnaK
  dnaJ (LSA1235): Chaperone protein DnaJ
Operon ctsR-clpC
  Site: ATAGTCAACGTTAGTCAAAGTTAA at -77 (score -0.8)
  ctsR (LSA1780): Stress and heat shock response transcriptional regulator CtsR, CtsR family
  clpC (LSA1779): ATP-dependent Clp protease ATP-binding subunit ClpC
Operon clpE
  Site: AAGGTCAAAGATAGTCAAACAAAC at -66 (score -1.8)
  clpE (LSA1465): ATP-dependent Clp protease, ATP-binding subunit ClpE
